Organism: Saccharomyces cerevisiae S288C
Source: CYC2008 curated catalogue

Subunits:
- APL2
- APL4
- APM1
- APM2
- APS1

Method: Affinity Capture-Western
References: PMID 10564262

Complex: AP-1 adaptor complex